Automatic matches of the figure's words to Homo sapiens gene names (unchecked): WNT4, TCF7, WNT3, WNT16, CSRP3, WNT8A, WNT1, WNT2, WNT11, WNT2B, WNT8B, WNT10B, WNT9A, DKK1, WNT7A, WNT7B, WNT3A, CTNNBIP1, WNT6, CTNNB1, WNT5B, WNT9B, WNT10A, WNT5A, FUT1

Caption: The first cells to arrive in the thymus are rare progenitor cells commonly referred to as ETPs, which reside in the DN (CD4-CD8-) compartment. DN cells proliferate rapidly, partly mediated by Wnt signaling. Inhibition of the Wnt pathway by ectopic expression of the soluble Frizzled receptor (which acts as a decoy receptor), Dkk1 (which inhibits binding to Ldl receptor-related protein (Lrp co-receptors) or the cell autonomous ICAT (which disrupts the β-catenin–Tcf interaction) leads to inhibition of T-cell development at various points in the DN developmental pathway. Similarly, incomplete blocks in T-cell development are observed at DN1, DN2 and ISP stages of development in Tcf1-deficient mice. Wnt signaling also regulates the survival of DP (CD4+CD8+) thymocytes by upregulating expression of the antiapoptotic protein Bcl-Xl, and stabilized β-catenin affects positive selection and IL-7 receptor signaling, results in the increased number of CD8+ SP thymocytes. Moreover, the levels of CD4 on both DP and CD4+ SP cells are regulated in part by Tcf1 (not shown in the figure).Dkk1: Dickkopf homolog 1; DN: Double negative; DP: Double positive; HSC: Hematopoietic stem cell; ICAT: Inhibitor of β-catenin and Tcf; ISP: Immature single positive; MLP: Multilineage progenitor; SP: Single positive; Tcf1: T-cell factor 1.Adapted with permission from [].
Paper: The development of T cells from stem cells in mice and humans. Farbod Famili, et al. Future Sci OA. 2017 Aug;3(3):FSO186. PMC5583695, Figure 3.
Pathway figure: Development of T cells from stem cells in mice and humans
